L-cysteine degradation III

Organisms with evidence: Homo sapiens, Escherichia coli str. K-12 substr. MG1655, Rattus norvegicus
Source: MetaCyc

Identifier: PWY-5329
Synonyms: hydrogen sulfide biosynthesis I
Pathway class: L-cysteine Degradation; Hydrogen Sulfide Biosynthesis
Linked pathways: pyruvate -> pyruvate decarboxylation to acetyl CoA I
Expected taxonomic range: Bacteria; Mammalia

Steps:
1. L-cysteine + 2-oxoglutarate <=> 3-mercaptopyruvate + L-glutamate (EC 2.6.1.3; CYSTEINE-AMINOTRANSFERASE-RXN)
   enzyme: cysteine aminotransferase [Homo sapiens], encoded by GOT1 (P17174); located in cytosol
   enzyme: cysteine transaminase [Escherichia coli], encoded by aspC (b0928); located in cytosol
   enzyme: cysteine aminotransferase [Rattus norvegicus], encoded by Got1 (P13221); inhibited by L-aspartate (competitive)
2. 3-mercaptopyruvate + a reduced thioredoxin => pyruvate + hydrogen sulfide + an oxidized thioredoxin (EC 2.8.1.2; MERCAPYSTRANS-RXN)
   enzyme: 3-mercaptopyruvate sulfurtransferase [Homo sapiens], encoded by MPST (P25325); located in mitochondrial lumen
   enzyme: 3-mercaptopyruvate sulfurtransferase [Rattus norvegicus], encoded by Mpst (P97532)
   enzyme: 3-mercaptopyruvate:cyanide sulfurtransferase [Escherichia coli], encoded by sseA (b2521); located in cytosol

Genes (6): GOT1, aspC, Got1, MPST, Mpst, sseA
